L-fucose degradation in Escherichia coli (strain K12 / DH10B)

Class: Carbohydrate degradation

Sub-pathway: L-lactaldehyde and glycerone phosphate from L-fucose
Step 1 of 3: L-fucose isomerase, gene fucI (ECDH10B_2971), UniProt B1XDL1, EC 5.3.1.25
  L-fucose = L-fuculose [RHEA:17233]
  Cofactors: Mn(2+)
  Location: Cytoplasm
  Function: Converts the aldose L-fucose into the corresponding ketose L-fuculose.
  Evidence for the pathway: by sequence model
